# Phosphoglycerate mutase 2 (Aldose 1-epimerase, Solyc02g087800.2, UniProt K4BBT6)

Organism: not recorded

## Function
Converts alpha-aldose to the beta-anomer.

## Reactions catalysed
3-Phosphoglyceric acid <=> 2-Phospho-D-glyceric acid